Relations of Homo sapiens GTF2IP12 in Comparative Toxicogenomics Database, through Pathway Commons

GTF2IP12 is affected by acrylamide [PMID 32763439].